Possible Homo sapiens genes, matched automatically to the figure's text: TBK1, IRF3, IFITM2

Caption: A model describing the mechanism regarding the inhibitory effect of IFITM2 on Type I IFN signaling pathway. After pamitoylation, IFITM2 is incorporated into exosomes and transported to DCs, where it inhibits the phosphorylation of ERK1/2, sequentially inhibiting phosphorylation of TBK1 and IRF3 to attenuate the synthesis of endogenous IFNα.
Paper: Exosomal Interferon‐Induced Transmembrane Protein 2 Transmitted to Dendritic Cells Inhibits Interferon Alpha Pathway Activation and Blocks Anti–Hepatitis B Virus Efficacy of Exogenous Interferon Alpha. Ying Shi, et al. Hepatology. 2019 Jun;69(6):2396-2413. PMC6593428, F7
Pathway figure: Model describing the mechanism regarding the inhibitory effect of IFITM2 on Type I IFN signaling pathway
